Possible Homo sapiens genes, matched automatically to the figure's text: INPP5B, FTL, INPP5A, FASN, KLK3, YWHAH, PAK4, PPP1CC, IGF2, MMP3, PRKCA, SRC, PYGB, PDE5A, RHO, PRKCB, LYN, PPIF, SPHK1, FHOD1, CLIC1, NAP1L1, PLA2G7, KIT

Caption: Protein–pathway interactions from DEPs of PsA males vs females. Proteins (grey nodes, red highlight for fold-change) connect to pathways (diamond nodes, darker shades for more enriching proteins). Edge colour indicates sex- and disease-specific associations: blue for DEPs in both PsA males vs females and PsA males vs controls (male differential), pink for PsA males vs females and PsA females vs controls (female differential) and orange for PsA males vs females only (sex-differential within PsA). Edge thickness reflects statistical significance, and thicker protein nodes indicate higher fold changes. DEP: differentially expressed protein
Paper: Sex differences in serum proteomic profiles in psoriatic arthritis. Steven Dang, et al. Rheumatology (Oxford). 2025 Nov;64(11). PMC12596077, F3
Pathway figure: Protein–pathway interactions from DEPs of PsA males vs females
